Automatic matches of the figure's words to Homo sapiens gene names (unchecked): BAX, IGF2, IGF1, STAT3, CD28, IFNG

Caption: Schematic drawing of other melanoma hallmarks: resistance to cell death, evasion of immune destruction (due to blockade of anticancer immunity), and melanoma promoting inflammation (supporting tumor-sustaining pro-inflammatory cells) (upper part). Typically, cancer cells show defects in the apoptotic machinery, i.e., up-regulation of anti-apoptotic factors, like Bcl-2 or Bcl-Xl, and down-regulation of pro-apoptotic factors, like Bax or Bim. Moreover, the anticancer response mounted by the immune system is hampered, due to an increased activation of immune checkpoints (PD-L1/PD-1 axis). Finally, the promotion of inflammatory response, with consequent excessive production of cytokines and growth/survival factors, further contributes to support melanoma evolution. The transcription factors NF-κB and STAT3, and the enzyme COX-2 are key molecular players in the enrollment of pro-inflammatory cells by the tumor. Effects of physical activity on resistance to cell death, evasion of immune destruction, and melanoma promoting inflammation: by upregulating the canonical p53 pathway, physical activity has been reported to increase the pro-apoptotic signaling of ceramide in a melanoma murine model. Infiltration of the tumor by effector immune cells, like T, NK, and dendritic cells, and the increased proliferation of tumor non-infiltrated lymphocytes represent additional effects of physical activity, together with the decrease of serum levels of leptin (satiety hormone associated with pro-inflammatory, anti-apoptotic, and pro-angiogenic actions) and pro-inflammatory cytokines (IFN-γ, IL-2, and TNF-α). On the other hand, acute exercise may enhance IL-15 levels. Finally, in preclinical studies physical activity seemed to directly upregulate the expression of immune checkpoints (PD-1, PD-L1, and PD-L2) but did not synergize with PD-L1 or PD-1 inhibitors. In the context of aquatic exercise, the amount of splenocytes from mice exercised in thermoneutral water (TT, 29°C) was significantly increased, compared to animals exercised in body temperature water (BT, 36°C), particularly involving CD8+ T and NK cells, with consequent enhanced release of IFNγ. Abbreviations. COX-2: ciclooxygenase-2; IFN-γ: interferon γ; IGF-1/2: insulin-like growth factor-1/2; IL-2: interleukin-2; IL-6: interleukin-6; IL-15: interleukin-15; NK: natural killer; PD-1: programmed cell death protein 1; PD-L1: programmed death-ligand 1; TNF-α: tumor necrosis factor α.
Paper: Impact of Physical Exercise on Melanoma Hallmarks: Current Status of Preclinical and Clinical Research. Claudia Ceci, et al. J Cancer. 2024;15(1):1-19. PMC10751671, F2
Pathway figure: Impact of Physical Exercise on Melanoma Hallmarks: Current Status of Preclinical and Clinical Research
